Chorismate biosynthesis in Fusobacterium nucleatum subsp. nucleatum (strain ATCC 25586 / DSM 15643 / BCRC 10681 / CIP 101130 / JCM 8532 / KCTC 2640 / LMG 13131 / VPI 4355)

Class: Metabolic intermediate biosynthesis

Sub-pathway: chorismate from D-erythrose 4-phosphate and phosphoenolpyruvate
Step 2 of 7: Bifunctional 3-dehydroquinate synthase/phosphatase, gene aroB (FN0871), UniProt Q8RF47, EC 4.2.3.4, 3.6.1.-
  7-phospho-2-dehydro-3-deoxy-D-arabino-heptonate = 3-dehydroquinate + phosphate [RHEA:21968]
  Cofactors: NAD(+), Co(2+), Zn(2+)
  Location: Cytoplasm
Step 3 of 7: 3-dehydroquinate dehydratase, gene aroQ (FN0046), UniProt Q8RH64, EC 4.2.1.10
  3-dehydroquinate = 3-dehydroshikimate + H2O [RHEA:21096]
  Function: Catalyzes a trans-dehydration via an enolate intermediate.
  Evidence for the pathway: by sequence model
Step 5 of 7: Shikimate kinase, gene aroK (FN0822), UniProt Q8RF94, EC 2.7.1.71
  shikimate + ATP = 3-phosphoshikimate + ADP + H(+) [RHEA:13121]
  Cofactors: Mg(2+)
  Location: Cytoplasm
  Function: Catalyzes the specific phosphorylation of the 3-hydroxyl group of shikimic acid using ATP as a cosubstrate.
  Evidence for the pathway: by sequence model
